dTDP-D-galactose (cpd39946) in ModelSEED biochemistry

formula C16H24N2O16P2, charge -2; SMILES Cc1cn([C@H]2C[C@H](O)[C@@H](COP(=O)([O-])OP(=O)([O-])OC3O[C@H](CO)[C@H](O)[C@H](O)[C@H]3O)O2)c(=O)[nH]c1=O; InChIKey YSYKRGRSMLTJNL-VXZFDXESSA-L

Synonyms: thymidine 5'-[3-(D-galactopyranosyl) diphosphate]

ChEBI 57275

Formed in:
- H+ + D-Galactose 1-phosphate + TTP <=> PPi + dTDP-D-galactose (rxn49123)
Consumed in:
- H2O + 2 NADP + dTDP-D-galactose <=> 2 NADPH + 3 H+ + dTDP-D-galacturonate (rxn48755)